Pathway: S-adenosyl-L-methionine biosynthesis
Organism: Pectobacterium carotovorum subsp. carotovorum (strain PC1)

Class: Amino-acid biosynthesis

Sub-pathway: S-adenosyl-L-methionine from L-methionine
Step 1 of 1: S-adenosylmethionine synthase, gene metK (PC1_3707), UniProt C6DFI3, EC 2.5.1.6
  L-methionine + ATP + H2O = S-adenosyl-L-methionine + phosphate + diphosphate [RHEA:21080]
  Cofactors: Mg(2+), K(+)
  Location: Cytoplasm
  Function: Catalyzes the formation of S-adenosylmethionine (AdoMet) from methionine and ATP. The overall synthetic reaction is composed of two sequential steps, AdoMet formation and the subsequent tripolyphosphate hydrolysis which occurs prior to release of AdoMet from the enzyme.
  Evidence for the pathway: by sequence model
